Category: Other;SLC;SLC28
Organism: Homo sapiens
Source: Almen2009, classes

Members (3):
- SLC28A1, SLC28A2, SLC28A3